A KEGG ortholog group

## Pathways
RNA degradation (map03018)
Integrated stress response (ISR) signaling pathway (map04156)
Longevity regulating pathway - worm (map04212)
Type I diabetes mellitus (map04940)
Legionellosis (map05134)
Tuberculosis (map05152)
Lipid and atherosclerosis (map05417)

## Diseases
Hereditary spastic paraplegia (H00266)
Hypomyelinating leukodystrophy (H00679)

## Functional classification
KEGG Orthology (KO) > Brite Hierarchies > Protein families: genetic information processing > Messenger RNA biogenesis
KEGG Orthology (KO) > Brite Hierarchies > Protein families: genetic information processing > Chaperones and folding catalysts
KEGG Orthology (KO) > Brite Hierarchies > Protein families: genetic information processing > Mitochondrial biogenesis
KEGG Orthology (KO) > Brite Hierarchies > Protein families: signaling and cellular processes > Exosome
Enzymes > 5. Isomerases > 5.6  Isomerases altering macromolecular conformation > 5.6.1  Enzymes altering polypeptide conformation or assembly > 5.6.1.7  chaperonin ATPase
Messenger RNA biogenesis > Prokaryotic type > Bacterial mRNA degradation factors > Other RNA degradation factors > Chaperones
Chaperones and folding catalysts > Heat shock proteins > HSP60 / Chaperonin
Mitochondrial biogenesis > Mitochondrial protein import machinery > Matrix > Other matrix factors
Exosome > Exosomal proteins > Exosomal proteins of haemopoietic cells  (B-cell, T-cell, DC-cell, reticulocyte, and mast cell)
Exosome > Exosomal proteins > Exosomal proteins of other body fluids (saliva and urine)
Exosome > Exosomal proteins > Exosomal proteins of breast cancer cells
Exosome > Exosomal proteins > Exosomal proteins of colorectal cancer cells
Exosome > Exosomal proteins > Exosomal proteins of bladder cancer cells

The ortholog described above: chaperonin GroEL
KEGG ortholog K04077
Symbol: groEL, HSPD1, HSP60, CPN60, ths
EC: 5.6.1.7

## Genes in model organisms
Homo sapiens (human): HSPD1
Mus musculus (house mouse): Hspd1
Drosophila melanogaster (fruit fly): Hsp60A, Hsp60D, Hsp60B, Hsp60C
Caenorhabditis elegans (nematode): hsp-60
Saccharomyces cerevisiae (budding yeast): TCM62, HSP60
Arabidopsis thaliana (thale cress): Cpn60beta4, CPN60B, CPN60A, HSP60-2, Cpn60beta2, HSP60-3A, HSP60, Cpn60alpha2, Cpn60beta3
Escherichia coli K-12 MG1655: groL
Bacillus subtilis subsp. subtilis 168: groEL
Rattus norvegicus (rat): Hspd1l1, Hspd1
Danio rerio (zebrafish): hspd1
Schizosaccharomyces pombe (fission yeast): mcp60
Oryza sativa japonica (Japanese rice): 107275738, 107279834, 4327993, 4331590, 4339466, 4339910, 4348824, 4351976, 9268167
Mycobacterium tuberculosis H37Rv: groEL2, groEL1
Pseudomonas aeruginosa PAO1: groEL
Synechocystis sp. PCC 6803: groEL-2, groEL

## Cross-references
COG: COG0459

## References
Sarkar S and Lakhotia SC. The Hsp60C gene in the 25F cytogenetic region in Drosophila melanogaster is essential for tracheal development and fertility. J Genet 84:265-81 (2005) doi:10.1007/BF02715797
Lenz G and Ron EZ. Novel interaction between the major bacterial heat shock chaperone (GroESL) and an RNA chaperone (CspC). J Mol Biol 426:460-6 (2014) doi:10.1016/j.jmb.2013.10.018
Jindal S et al. Primary structure of a human mitochondrial protein homologous to the bacterial and plant chaperonins and to the 65-kilodalton mycobacterial antigen. Mol Cell Biol 9:2279-83 (1989) PMID:2568584
